A KEGG ortholog group

## Functional classification
* KEGG Orthology (KO) > Not Included in Pathway or Brite > Unclassified: genetic information processing > Viral proteins

This ortholog is Geminiviridae coat protein.
KEGG ortholog K27018
Symbol: gp2
